Candidate Homo sapiens genes, from OCR of the figure and alias matching: IRAK1, TRAF2, RELB, REL, CXCR4

Caption: Model for LMP1-induced canonical and noncanonical NF-κB activation. LMP1 can induce canonical IKKβ-dependent NF-κB activation through both TRAF-binding (TES1) and death domain (DD)-binding (TES2) sites. This pathway depends on IRAK1 and TRAF6 and is inhibited by dominant negative forms of TAB2 and Ubc13 (). The activation of an unknown IKK kinase similar to TAK-1 downstream of TRAF6 is illustrated. All LMP1-induced NF-κB activation is IKKβ-dependent; thus, NIK/IKKα-induced p100 processing likely requires the IKKβ-dependent expression of a critical signaling factor. MIP-2 RNA induction by LMP1 depends on IKKγ, whereas MIG and I-TAC RNA inductions are IKKγ-independent and therefore atypical. In addition to canonical NF-κB activation, the LMP1 TRAF-binding site is the primary mediator of noncanonical NIK/IKKα activation leading to p100 processing to p52 and p52/RelB nuclear translocation. ELC, MIG, and CXCR4 RNA induction likely depend on this pathway. Essential molecules in each pathway are labeled in white.
Paper: Epstein–Barr virus latent infection membrane protein 1 TRAF-binding site induces NIK/IKKα-dependent noncanonical NF-κB activation. Micah Luftig, et al. Proc Natl Acad Sci U S A. 2004 Jan 6;101(1):141-146. PMC314152, F7
Pathway figure: LMP1-induced canonical and noncanonical NFKB activation
